Putative mechanisms for CVL218 as a PARP1 inhibitor to combat the COVID-19 disease, derived based on the data present in this study and the known antiviral activities of PARP1 inhibitors previously reported in the literature
An integrative drug repositioning framework discovered a potential therapeutic agent targeting COVID-19. Yiyue Ge, et al. Signal Transduct Target Ther. 2021;6:165. PMC8065335, Fig. 5

The putative mechanisms for CVL218 as a PARP1 inhibitor to combat the COVID-19 disease, derived based on the data present in this study and the known antiviral activities of PARP1 inhibitors previously reported in the literature. a Schematic diagram showing the possible antiviral mechanisms of PARP1 inhibitors in the life cycle of coronavirus in human cells. PARP1 inhibitors have been previously reported in the literature to suppress viral replication and imped the binding of nucleocapsid protein to viral RNAs, thus preventing the virus infection.–b Potential protective effects of PARP1 inhibitors in the treatment of COVID-19. The anti-inflammation effects of PARP1 inhibitors may be achieved through two possible molecular pathways. The first one is to modulate the expression of pro-inflammation factors such as NF-κB, AP-1, IL-6 and downstream cytokines and chemokines.– The second possible pathway is to prevent the overactivation of PARP1 and thus avoid the depletion of NAD+ and ATP, and the consequent cellular energy failure and cell death caused by necrosis.–c The potential antiviral effects of PARP1 inhibitors through suppressing the ADP-ribosylation of viral proteins and intervening the host-pathogen interactions, thus resulting in the inhibition of viral replication,,,

Candidate Homo sapiens genes, from OCR of the figure and alias matching: PARP1, IL6, IL1B, TNF, COPD
